glpK (Glycerol kinase, P0A6F3), Escherichia coli K-12

Lipid metabolism enzyme curated in SwissLipids (SLP:000001805). Curated reactions: 1.

- ATP + glycerol => sn-glycerol 3-phosphate + H+ + ADP [RHEA:21645]